Organism: Bos taurus
Source: CORUM 5.0

Subunits:
1. ADRB1
2. SH3GL2

Complex: ADRB1-SH3GL2 complex